Tricarboxylic acid cycle in Yersinia pseudotuberculosis serotype O:3 (strain YPIII)

Class: Carbohydrate metabolism

Sub-pathway: succinate from succinyl-CoA (ligase route)
Step 1 of 1: Succinate--CoA ligase [ADP-forming] subunit beta, gene sucC (YPK_2966), UniProt B1JG57, EC 6.2.1.5
  succinyl-CoA + ADP + phosphate => succinate + ATP + CoA [RHEA:17661]
  succinyl-CoA + GDP + phosphate => GTP + succinate + CoA [RHEA:22120]
  Cofactors: Mg(2+)
  Evidence for the pathway: by sequence model
